Lhx6: innate immunity interactions
Curated in InnateDB. Organism: Mus musculus.

- Stat4 interacts with Lhx6 (transcriptional regulation; Lhx6 dna). chromatin immunoprecipitation array, CD4-positive helper T cell, PMID 19710469